Chitobiose
KEGG compound C01674
Also called: Diacetylchitobiose; N,N'-Diacetylchitobiose

## Properties
* Formula: C16H28N2O11
* Exact mass: 424.1693
* Mol weight: 424.40

## Reactions
* Chitobiose + H2O <=> 2 N-Acetyl-D-glucosamine (R00022, EC 3.2.1.52)
* Chitin + H2O <=> Chitobiose + Chitin (R02334, EC 3.2.1.14)
* beta-1,4-Poly-N-acetyl-D-glucosamine(n+2) + H2O <=> Chitobiose + beta-1,4-Poly-N-acetyl-D-glucosamine(n) (R06082, EC 3.2.1.14)
* Chitobiose + Orthophosphate <=> N-Acetyl-D-glucosamine + N-Acetyl-alpha-D-glucosamine 1-phosphate (R09942, EC 2.4.1.280)
* Protein N(pi)-phospho-L-histidine + Chitobiose <=> Protein histidine + N,N'-Diacetylchitobiose 6'-phosphate (R11170, EC 2.7.1.196)
* Chitobiose + H2O <=> N-Acetyl-beta-D-glucosaminyl-(1->4)-D-glucosamine + Acetate (R11889, EC 3.5.1.105)
* Chitobiose + H2O <=> beta-D-Glucosaminyl-(1->4)-N-acetyl-D-glucosamine + Acetate (R12671, EC 3.5.1.136)

## Pathways
* Amino sugar and nucleotide sugar metabolism (map00520)
* Metabolic pathways (map01100)
* ABC transporters (map02010)
* Phosphotransferase system (PTS) (map02060)

## Comment
* Same as: G10336

## Cross-references
* CAS: 35061-50-8
* PubChem: 4818
* ChEBI: 28681
* J-GLOBAL: J392.525K
